MNXR123328: 1-acylglycerol-3-phosphate O-acyltransferase

Reaction: O-(S-hexadecanoylpantetheine-4'-phosphoryl)-L-serine residue (MNXM728537) + 1-hexadecanoyl-sn-glycero-3-phosphate (MNXM732965) = 1,2-dihexadecanoyl-sn-glycero-3-phosphate (MNXM731668) + a soluble [acyl-carrier protein] (MNXM740695)
Mass and charge balanced.
EC numbers: 2.3.1.51 (1-acylglycerol-3-phosphate O-acyltransferase)

The same reaction in each source database:
- MetaCyc RXN0-6705: a palmitoyl-[acp] + 1-palmitoyl-sn-glycerol 3-phosphate => dipalmitoyl phosphatidate + a soluble [acyl-carrier protein]
